Metabolic potential of groundwater cable bacteria (MAG Dsb_1MN)
Groundwater cable bacteria conserve energy by sulfur disproportionation. Hubert Müller, et al. ISME J. 2020 Feb;14(2):623-634. PMC6976610, F3

Metabolic potential of groundwater cable bacteria (MAG Dsb_1MN). The pathways were inferred from KEGG [] pathway profiling on the Genoscopes platform MAGE [, ]. The functions of enzymes involved in sulfur metabolism were inferred from the literature [, ]
